# Ubiquitin carboxyl-terminal hydrolase 13 (gene USP13, UniProt Q92995, HMDBP10132, locus 3q26.2-q26.3); also called Deubiquitinating enzyme 13, ISOT-3, Isopeptidase T-3, Ubiquitin thiolesterase 13, Ubiquitin-specific-processing protease 13

Organism: Homo sapiens
Type: enzyme
EC: 3.4.19.12
Location: Cytoplasmic
General function: Involved in ubiquitin thiolesterase activity
Specific function: Thiol-dependent hydrolysis of ester, thioester, amide, peptide and isopeptide bonds formed by the C- terminal Gly of ubiquitin (a 76-residue protein attached to proteins as an intracellular targeting signal)
Domains: UBA (PF00627), UCH (PF00443), zf-UBP (PF02148)

## Associated metabolites
Water

## Gene Ontology
Function: cation binding; ubiquitin thiolesterase activity; thiolester hydrolase activity; ion binding; zinc ion binding; transition metal ion binding; metal ion binding; hydrolase activity; catalytic activity; binding; hydrolase activity, acting on ester bonds
Process: ubiquitin-dependent protein catabolic process; modification-dependent protein catabolic process; modification-dependent macromolecule catabolic process; cellular macromolecule catabolic process; macromolecule catabolic process; catabolic process; metabolic process

## References
PMID 15489334, PMID 18669648, PMID 19690332, PMID 9841226